Organism: Homo sapiens

Regulation collected from pathway and interaction resources:
1. E2F4 (Transcription factor E2F4) regulates transcription of [this gene product] [HTRIdb; PMID 17531812]

Intercellular roles and location: intracellular

Target: MRPS30
Identifier: Q9NP92
Protein name: Large ribosomal subunit protein mL65